EC 1.4.3.4: monoamine oxidase (BRENDA) (part 15 of 32)

Ki (continued):
- 0.00111 mM for 3-(4-methoxybenzyl)-7-(6-(1,2,3,4-tetrahydroacridin-9-ylamino)hexyloxy)chroman-4-one (isoform MAO-B, at pH 8.0 and 37°C); Homo sapiens [Sun 2013]
- 0.00112 mM for norharman (pH 7.4, 37°C, monoamine oxidase B); Homo sapiens [Herraiz 2005]
- 0.00116 mM for (E)-3-(4-methoxybenzylidene)-7-(5-(1,2,3,4-tetrahydroacridin-9-ylamino)pentyloxy)chroman-4-one (isoform MAO-B, at pH 8.0 and 37°C); Homo sapiens [Sun 2013]
- 0.0012 mM for (5R)-3-(3-fluoro-4-morpholin-4-ylphenyl)-5-(hydroxymethyl)-1,3-oxazolidin-2-one (pH 7.2, 30°C); Homo sapiens [Jones 2005]
- 0.0012 mM for norharman (pH 7.4, 37°C, monoamine oxidase A); Homo sapiens [Herraiz 2005]
- 0.00122 mM for (R,S)-N-(alpha-phenylethyl)-1H-pyrrole-2-carboxamide (pH 7.4, 38°C); Bos taurus [La Regina 2007]
- 0.00124 mM for (E)-3-(4-methylbenzylidene)-7-(6-(1,2,3,4-tetrahydroacridin-9-ylamino)hexyloxy)chroman-4-one (isoform MAO-B, at pH 8.0 and 37°C); Homo sapiens [Sun 2013]
- 0.0013 mM for (2E,4E,12E)-13-(1,3-benzodioxol-5-yl)-N-(2-methylpropyl)trideca-2,4,12-trienamide (inhibition of MAO-B); Mus musculus [Lee 2008b]
- 0.0013 mM for 1,3,7-trimethyl-8-([3-(trifluoromethyl)benzyl]oxy)-3,7-dihydro-1H-purine-2,6-dione (pH not specified in the publication, temperature not specified in the publication, MAO-B); Homo sapiens [Strydom 2010]
- 0.0013 mM for 1-methyl-3-[4-(trifluoromethyl)phenyl]-1H-pyrrole (pH 7.4, 37°C); Papio hamadryas [Ogunrombi 2008]
- 0.0013 mM for methyl (2E,4E)-5-(1,3-benzodioxol-5-yl)penta-2,4-dienoate (inhibition of MAO-B); Homo sapiens [Upadhyay 2009]
- 0.001356 mM for (4Z)-1-benzyl-4-[(2E)-[(2-bromophenyl)methylidene]hydrazinylidene]-3,4-dihydro-2lambda6,1-benzothiazine-2,2(1H)-dione (pH and temperature not specified in the publication); Homo sapiens [Ahmad 2018]
- 0.00136 mM for (E)-7-(6-(6-chloro-1,2,3,4-tetrahydroacridin-9-ylamino)hexyloxy)-3-(4-methoxybenzylidene)chroman-4-one (isoform MAO-B, at pH 8.0 and 37°C); Homo sapiens [Sun 2013]
- 0.0014 mM for (E)-5-(3-chlorostyryl)isatin (inhibition of MAO-B); Homo sapiens [Van der Walt 2009]
- 0.0014 mM for 8-(3-chlorostyryl)caffeine (monoamine oxidase B); Equus caballus [Hubalek 2005]
- 0.00141 mM for pheniprazine (in presence of 0.0025 mM KCN); Rattus norvegicus [Ramadan 2007]
- 0.001431 mM for (E)-8-(3-methylstyryl)caffeine (with 1-methyl-4-(1-methylpyrrol-2-yl)1,2,3,6-tetrahydropyridine as substrate); Papio hamadryas [Vlok 2006]
- 0.00144 mM for 8-(benzyloxy)-1,3,7-trimethyl-3,7-dihydro-1H-purine-2,6-dione (pH not specified in the publication, temperature not specified in the publication, MAO-B); Papio anubis [Strydom 2010]
- 0.00145 mM for moclobemide (at pH 7.4 and 37°C); Homo sapiens [Mathew 2015]
- 0.0015 mM for (R)-N-(alpha-cyclohexylethyl)-1H-pyrrole-2-carboxamide (pH 7.4, 38°C); Bos taurus [La Regina 2007]
- 0.0015 mM for 2-(4'-propoxyphenyl)thiomorpholin-5-one (pH 7.5, 25°C, MAO-B); Rattus norvegicus [Luehr 2010]
- 0.0015 mM for isatin (inhibition of MAO-A); Homo sapiens [Van der Walt 2009]
- 0.00153 mM for (6-butoxy-2-naphthyl)-2-aminopropane (MAO-A); Rattus norvegicus [Vilches-Herrera 2009]
- 0.001559 mM for (E)-8-(4-fluorostyryl)caffeine (with 1-methyl-4-(1-methylpyrrol-2-yl)1,2,3,6-tetrahydropyridine as substrate); Papio hamadryas [Vlok 2006]
- 0.00156 mM for (E)-7-(8-(6-chloro-1,2,3,4-tetrahydroacridin-9-ylamino)hexyloxy)3-(4-methoxybenzylidene)chroman-4-one (isoform MAO-B, at pH 8.0 and 37°C); Homo sapiens [Sun 2013]
- 0.00158 mM for (E)-8-(2-thienylethenyl)caffeine; Papio hamadryas [van den Berg 2007]
- 0.0016 mM for 6-fluoro-alpha-methyltryptamine; Mus musculus [Nakagawasai 2004]
- 0.0016 mM for N-([(5S)-3-[3-fluoro-4-(4-pyrazin-2-ylpiperazin-1-yl)phenyl]-2-oxo-1,3-oxazolidin-5-yl]methyl)acetamide (pH 7.2, 30°C); Homo sapiens [Jones 2005]
- 0.001606 mM for (4Z)-1-benzyl-4-[(2E)-(cyclopentylmethylidene)hydrazinylidene]-3,4-dihydro-2lambda6,1-benzothiazine-2,2(1H)-dione (pH and temperature not specified in the publication); Homo sapiens [Ahmad 2018]
- 0.00165 mM for N-(2-methyl-1H-indol-5-yl)benzamide (pH 7.4, 37°C, MAO-B); Homo sapiens [Prins 2010]
- 0.0017 mM for 8-(3-chloro)styrylcaffeine (mutant enzyme I199A/Y326A, at 25°C in 50 mM phosphate buffer (pH 7.5)); Homo sapiens [Milczek 2011]
- 0.00179 mM for (E)-3-(2-methoxybenzylidene)-7-(6-(1,2,3,4-tetrahydroacridin-9-ylamino)hexyloxy)chroman-4-one (isoform MAO-B, at pH 8.0 and 37°C); Homo sapiens [Sun 2013]
- 0.0018622 mM for (4Z)-1-benzyl-4-[(2E)-[1-(5-chloro-2-hydroxyphenyl)ethylidene]hydrazinylidene]-3,4-dihydro-2lambda6,1-benzothiazine-2,2(1H)-dione (pH and temperature not specified in the publication); Homo sapiens [Ahmad 2018]
- 0.0019214 mM for Deprenyl (pH and temperature not specified in the publication); Homo sapiens [Ahmad 2018]
- 0.002 mM for (2E)-3-(3-chlorophenyl)-N-(2-methyl-1H-indol-5-yl)prop-2-enamide (pH 7.4, 37°C, MAO-A); Homo sapiens [Prins 2010]
- 0.002 mM for 3-chlorobenzoic acid 2-oxo-2,3-dihydro-benzofuran-5-yl ester (pH 7.4, 37°C, MAO-A); Homo sapiens [Prins 2010]
- 0.002 mM for isatin (isoform MAO B, at pH 7.4 and 37°C); Homo sapiens [Bonaiuto 2013]
- 0.002 mM for N-methyl,N-(3-phenylbutyl),N-(pyrrol-2-ylmethyl)amine (pH 7.4, 38°C); Bos taurus [La Regina 2007]
- 0.0021 mM for 2-(4'-ethoxyphenyl)thiomorpholine oxalate (pH 7.4, 37°C, MAO-B); Homo sapiens [Luehr 2010]
- 0.0022 mM for (E)-3-(3-methoxybenzylidene)-7-(6-(1,2,3,4-tetrahydroacridin-9-ylamino)hexyloxy)chroman-4-one (isoform MAO-B, at pH 8.0 and 37°C); Homo sapiens [Sun 2013]
- 0.0022 mM for (E)-5-(3-fluorostyryl)isatin (inhibition of MAO-B mutant I199A); Homo sapiens [Van der Walt 2009]
- 0.0022 mM for (E)-6-styrylisatin (inhibition of MAO-A); Homo sapiens [Van der Walt 2009]
- 0.0022 mM for 2-(4'-ethoxyphenyl)thiomorpholine oxalate (pH 7.5, 25°C, MAO-A); Rattus norvegicus [Luehr 2010]
- 0.0022 mM for 2-(4'-ethoxyphenyl)thiomorpholine oxalate (pH 7.5, 25°C, MAO-B); Rattus norvegicus [Luehr 2010]
- 0.0022 mM for 2-phenylthiomorpholine oxalate (pH 7.5, 25°C, MAO-B); Rattus norvegicus [Luehr 2010]
- 0.0023 mM for farnesol (wild type isoform MAO B, at 25°C in 50 mM phosphate buffer (pH 7.5)); Homo sapiens [Milczek 2011]
- 0.0023 mM for trans,trans-farnesol (monoamine oxidase B); Homo sapiens [Hubalek 2005]
- 0.0024 mM for 2-(4'-propoxyphenyl)thiomorpholin-5-one (pH 7.4, 37°C, MAO-B); Homo sapiens [Luehr 2010]
- 0.0024 mM for 8-(3-chlorostyryl)-caffeine (at 25°C in 50 mM potassium phosphate, pH 7.4); Danio rerio [Aldeco 2011]
- 0.0024 mM for pirlindole mesylate (at 25°C in 50 mM potassium phosphate, pH 7.4); Danio rerio [Aldeco 2011]
- 0.00245 mM for pheniprazine (without KCN); Rattus norvegicus [Ramadan 2007]
- 0.0025 mM for (R,S)-N-(alpha-phenylethyl)-1H-pyrrole-2-carboxamide (pH 7.4, 38°C); Bos taurus [La Regina 2007]
- 0.0025 mM for 2-(4'-butoxyphenyl)thiomorpholine oxalate (pH 7.4, 37°C, MAO-A); Homo sapiens [Luehr 2010]
- 0.0025 mM for N-(4-phenylbutyl),N-methyl 1H-pyrrole-2-carboxamide (pH 7.4, 38°C); Bos taurus [La Regina 2007]
- 0.00254 mM for 2-[(E)-2-(4-bromophenyl)vinyl]-1-methyl-1H-benzimidazole; Papio hamadryas [van den Berg 2007]
- 0.00256 mM for (6-benzyloxy-2-naphthyl)-2-aminopropane (MAO-B); Rattus norvegicus [Vilches-Herrera 2009]
- 0.0026 mM for 3,4-dichloro-N-(2-methyl-1H-indol-5-yl)benzamide (pH 7.4, 37°C, MAO-A); Homo sapiens [Prins 2010]
- 0.0027 mM for farnesol (mutant enzyme I199A, at 25°C in 50 mM phosphate buffer (pH 7.5)); Homo sapiens [Milczek 2011]
- 0.00283 mM for 2-[(E)-2-(4-chlorophenyl)vinyl]-1-methyl-1H-benzimidazole; Papio hamadryas [van den Berg 2007]
- 0.00298 mM for di(2-hydroxyethyl)methyldodecylammonium (30°C, pH 7, oxidative half-reaction, substrate: 2-phenylethylamine or benzylamine); Homo sapiens [Ramsay 2011]
- 0.003 mM for benzaldehyde (at pH 7.0 and 37°C); Avena sativa [Zhang 2012]
- 0.003 mM for isatin; Homo sapiens [Binda 2003]
- 0.003 mM for isatin (inhibition of MAO-B); Homo sapiens [Van der Walt 2009]
- 0.003 mM for isatin (monoamine oxidase B); Homo sapiens [Hubalek 2005]
- 0.003 mM for isatin (wild type isoform MAO B, at 25°C in 50 mM phosphate buffer (pH 7.5)); Homo sapiens [Milczek 2011]
- 0.003 mM for N-(2-methyl-1H-indol-5-yl)cyclohexanecarboxamide (pH 7.4, 37°C, MAO-B); Homo sapiens [Prins 2010]
- 0.00305 mM for benzoic acid 2-oxo-2,3-dihydro-benzofuran-5-yl ester (pH 7.4, 37°C, MAO-A); Homo sapiens [Prins 2010]
- 0.00326 mM for 1-methyl-2-[(E)-2-(4-methylphenyl)vinyl]-1H-benzimidazole; Papio hamadryas [van den Berg 2007]
- 0.0033 mM for (E)-cinnamic acid 2-oxo-2,3-dihydro-benzofuran-5-yl ester (pH 7.4, 37°C, MAO-A); Homo sapiens [Prins 2010]
- 0.0033 mM for rasagiline (pH 7.5, MAO-A incorporated into phospholipid nanodisks); Homo sapiens [Cruz 2007]
- 0.0034 mM for 2-(4'-ethoxyphenyl)thiomorpholin-5-one (pH 7.5, 25°C, MAO-B); Rattus norvegicus [Luehr 2010]
- 0.00342 mM for 1-(4-benzyloxyphenyl)-2-aminopropane (MAO-A); Rattus norvegicus [Vilches-Herrera 2009]
- 0.00343 mM for (E)-3-(4-methoxybenzylidene)-7-(10-(1,2,3,4-tetrahydroacridin-9-ylamino)hexyloxy)chroman-4-one (isoform MAO-B, at pH 8.0 and 37°C); Homo sapiens [Sun 2013]
- 0.00349 mM for N-methyl-2-phenylmaleimide (pH 7.4, 37°C); Papio sp. [Manley-King 2009]
- 0.0035 mM for 1-methyl-4-phenylpyridinium (pH 7.2, 30°C, wild-type enzyme); Homo sapiens [Vintem 2005]
- 0.0035 mM for N-methyl,N-(benzyl),N-(pyrrol-2-ylmethyl)amine (pH 7.4, 38°C); Bos taurus [La Regina 2007]
- 0.0036 mM for (S)-N-(alpha-cyclohexylethyl)-1H-pyrrole-2-carboxamide (pH 7.4, 38°C); Bos taurus [La Regina 2007]
- 0.0036 mM for tetrindole mesylate (at pH 7.5 and 25°C); Rattus norvegicus [Wang 2011]
- 0.0037 mM for 2-(4'-propoxyphenyl)thiomorpholine oxalate (pH 7.5, 25°C, MAO-A); Rattus norvegicus [Luehr 2010]
- 0.00374 mM for di(2-hydroxyethyl)methyldodecylammonium (30°C, pH 7, oxidative half-reaction, substrate: 4-phenylbutylamine); Homo sapiens [Ramsay 2011]
- 0.00378 mM for (6-benzyloxy-2-naphthyl)-2-aminopropane (MAO-A); Rattus norvegicus [Vilches-Herrera 2009]
- 0.0038 mM for selegiline (pH 7.4, 38°C); Bos taurus [La Regina 2007]
- 0.0038 mM for tranylcypromine (pH and temperature not specified in the publication); Homo sapiens [Ramsay 2018]
- 0.00383 mM for benzoic acid 2-oxo-2,3-dihydro-benzofuran-5-yl ester (pH 7.4, 37°C, MAO-B); Homo sapiens [Prins 2010]
- 0.0039 mM for 2-(4'-methoxyphenyl)thiomorpholine oxalate (pH 7.5, 25°C, MAO-B); Rattus norvegicus [Luehr 2010]
- 0.004 mM for safinamide (mutant enzyme I199A/Y326A, at 25°C in 50 mM phosphate buffer (pH 7.5)); Homo sapiens [Milczek 2011]
- 0.0041 mM for (S)-N-(alpha-cyclohexylethyl),N-methyl-1H-pyrrole-2-carboxamide (pH 7.4, 38°C); Bos taurus [La Regina 2007]
- 0.00423 mM for (2E)-3-(3-chlorophenyl)-N-(2-methyl-1H-indol-5-yl)prop-2-enamide (pH 7.4, 37°C, MAO-B); Homo sapiens [Prins 2010]
- 0.004429 mM for (4Z)-4-[(2E)-[1-(2-aminophenyl)ethylidene]hydrazinylidene]-1-benzyl-3,4-dihydro-2lambda6,1-benzothiazine-2,2(1H)-dione (pH and temperature not specified in the publication); Homo sapiens [Ahmad 2018]
- 0.0045 mM for (E)-6-styrylisatin (inhibition of MAO-B mutant I199A); Homo sapiens [Van der Walt 2009]
- 0.0045 mM for (R,S)-N-methyl,N-(alpha-phenylethyl),N-(pyrrol-2-ylmethyl)-amine (pH 7.4, 38°C); Bos taurus [La Regina 2007]
- 0.0045 mM for 1-methyl-4-phenylpyridinium (pH 7.2, 30°C, mutant enzyme C374A); Homo sapiens [Vintem 2005]
- 0.0048 mM for N-methyl,N-(3-phenylpropyl),N-(pyrrol-2-ylmethyl)amine (pH 7.4, 38°C); Bos taurus [La Regina 2007]
- 0.005 mM for N-([(5S)-3-[4-(4-bromo-1H-imidazol-1-yl)-3-fluorophenyl]-2-oxo-1,3-oxazolidin-5-yl]methyl)acetamide (pH 7.2, 30°C); Homo sapiens [Jones 2005]
- 0.0053 mM for Pargyline; Rattus norvegicus [Gökhan-Kelekci 2007]
- 0.0055 mM for 1-methyl-N-(2-methyl-1H-indol-5-yl)-1lambda4-pyridine-3-carboxamide (pH 7.4, 37°C, MAO-A); Homo sapiens [Prins 2010]
- 0.0056 mM for (E)-5-(3-chlorostyryl)isatin (inhibition of MAO-A); Homo sapiens [Van der Walt 2009]
- 0.0056 mM for 1-(1-naphthyl)-2-aminopropane (MAO-A); Rattus norvegicus [Vilches-Herrera 2009]
- 0.0057 mM for (5S)-5-(aminomethyl)-3-[3-fluoro-4-(4-pyrazin-2-ylpiperazin-1-yl)phenyl]-1,3-oxazolidin-2-one (pH 7.2, 30°C); Homo sapiens [Jones 2005]
- 0.00573 mM for N-methyl-2-(3-fluorophenyl)maleimide (pH 7.4, 37°C); Papio sp. [Manley-King 2009]
- 0.00582 mM for 2-[(E)-2-(4-methoxyphenyl)vinyl]-1-methyl-1H-benzimidazole; Papio hamadryas [van den Berg 2007]
- 0.005886 mM for (4Z)-1-benzyl-4-[(2E)-[(2-nitrophenyl)methylidene]hydrazinylidene]-3,4-dihydro-2lambda6,1-benzothiazine-2,2(1H)-dione (pH and temperature not specified in the publication); Homo sapiens [Ahmad 2018]
- 0.006 mM for 1,4-diphenyl-2-butene (monoamine oxidase B); Rattus norvegicus [Hubalek 2005]
- 0.006 mM for D-amphetamine (pH 7.5, 25°C, MAO-A); Rattus norvegicus [Wang 2009b]
- 0.006 mM for isatin (monoamine oxidase B); Bos taurus [Hubalek 2005]
- 0.006267 mM for (4Z)-1-benzyl-4-[(2E)-[(2-chlorophenyl)methylidene]hydrazinylidene]-3,4-dihydro-2lambda6,1-benzothiazine-2,2(1H)-dione (pH and temperature not specified in the publication); Homo sapiens [Ahmad 2018]
- 0.0063 mM for isatin (pH 7.5, MAO-A incorporated into phospholipid nanodisks); Homo sapiens [Cruz 2007]
- 0.0064 mM for 2-(4'-methoxyphenyl)thiomorpholine oxalate (pH 7.5, 25°C, MAO-A); Rattus norvegicus [Luehr 2010]
- 0.00655 mM for 3-(3-tert-butylphenyl)-1-methyl-1H-pyrrole (pH 7.4, 37°C); Papio hamadryas [Ogunrombi 2008]
- 0.0066 mM for 1-methyl-3-(3-trifluoromethylphenyl)pyrrole (pH 7.4, 37°C); Papio sp. [Manley-King 2009]
- 0.0066 mM for 2-(4'-propoxyphenyl)thiomorpholine oxalate (pH 7.4, 37°C, MAO-A); Homo sapiens [Luehr 2010]
- 0.00665 mM for 3-(4-bromophenyl)-1-methyl-1H-pyrrole (pH 7.4, 37°C); Papio hamadryas [Ogunrombi 2008]
- 0.00666 mM for N-methyl-2-(3-chlorophenyl)maleimide (pH 7.4, 37°C); Papio sp. [Manley-King 2009]
- 0.00693 mM for N-benzyl-(6-methoxy-2-naphthyl)-2-aminopropane (MAO-A); Rattus norvegicus [Vilches-Herrera 2009]
- 0.00699 mM for N-methyl-2-(3-bromophenyl)maleimide (pH 7.4, 37°C); Papio sp. [Manley-King 2009]
- 0.007 mM for (R)-N-(alpha-cyclohexylethyl)-N-methyl,N-(pyrrol-2-ylmethyl)-amine (pH 7.4, 38°C); Bos taurus [La Regina 2007]
- 0.007 mM for 1,4-diphenyl-1,3-butadiene (wild type isoform MAO B, at 25°C in 50 mM phosphate buffer (pH 7.5)); Homo sapiens [Milczek 2011]
- 0.007 mM for trans-trans-1,4-diphenyl-1,3-butadiene; Homo sapiens [Binda 2003]
- 0.0072 mM for N-(benzyl),N-(pyrrol-2-ylmethyl)amine (pH 7.4, 38°C); Bos taurus [La Regina 2007]
- 0.0074 mM for 7-nitroindazole (pH 7.4, 37°C, MAO-B); Homo sapiens [BRENDA reference 712076]
- 0.0077 mM for 2-[4-(trifluoromethyl)phenyl]cyclopropanamine (inhibition of MAO-B); Homo sapiens [Gooden 2008]
- 0.0077 mM for tranylcypromine (pH and temperature not specified in the publication); Homo sapiens [Ramsay 2018]
- 0.00789 mM for 2-(2-benzofuranyl)-2-imidazoline (pH 7.4, 30°C, reductive half-reaction); Homo sapiens [McDonald 2010]
- 0.008 mM for 2-(5,7-dibromobenzofuran-2-yl)-imidazoline (30°C, pH 7, oxidative half-reaction, substrate: benzylamine); Homo sapiens [Ramsay 2011]
- 0.00801 mM for (2E)-N-(2-methyl-1H-indol-5-yl)-3-phenylprop-2-enamide (pH 7.4, 37°C, MAO-B); Homo sapiens [Prins 2010]
- 0.0081 mM for 1,4-diphenyl-2-butene (mutant enzyme I199A, at 25°C in 50 mM phosphate buffer (pH 7.5)); Homo sapiens [Milczek 2011]
- 0.0082 mM for 3-chloro-N-(2-methyl-1H-indol-5-yl)benzamide (pH 7.4, 37°C, MAO-A); Homo sapiens [Prins 2010]
- 0.0083 mM for 1,4-diphenyl-2-butene (monoamine oxidase B); Equus caballus [Hubalek 2005]
- 0.008543 mM for (4Z)-1-benzyl-4-[(2E)-[1-(4-fluorophenyl)ethylidene]hydrazinylidene]-3,4-dihydro-2lambda6,1-benzothiazine-2,2(1H)-dione (pH and temperature not specified in the publication); Homo sapiens [Ahmad 2018]
- 0.00856 mM for N-methoxy-2-(3-methylphenyl)maleimide (pH 7.4, 37°C); Papio sp. [Manley-King 2009]
- 0.0087 mM for 2-(4'-propoxyphenyl)thiomorpholin-5-one (pH 7.5, 25°C, MAO-A); Rattus norvegicus [Luehr 2010]
- 0.0089 mM for N-(3-phenylpropyl),N-methyl-1H-pyrrole-2-carboxamide (pH 7.4, 38°C); Bos taurus [La Regina 2007]
- 0.009 mM for N-(4-butoxybenzyl)-4-methylthioamphetamine (MAO-A); Rattus norvegicus [Vilches-Herrera 2009]
- 0.00919 mM for 2-phenylthiomorpholin-5-one (pH 7.5, 25°C, MAO-A); Rattus norvegicus [Luehr 2010]
- 0.00928 mM for 2-(4'-methoxyphenyl)thiomorpholin-5-one (pH 7.5, 25°C, MAO-A); Rattus norvegicus [Luehr 2010]
- 0.0096 mM for 2-(4'-ethoxyphenyl)thiomorpholine oxalate (pH 7.4, 37°C, MAO-A); Homo sapiens [Luehr 2010]
- 0.0096 mM for 2-phenylthiomorpholin-5-one (pH 7.5, 25°C, MAO-B); Rattus norvegicus [Luehr 2010]
- 0.0097 mM for rasagiline (pH 7.5, detergent solubilized MAO-A); Homo sapiens [Cruz 2007]
- 0.0098 mM for 2-(naphthalen-1-yl)cyclopropanamine (inhibition of MAO-B); Homo sapiens [Gooden 2008]
- 0.01 mM for 2-(4'-butoxyphenyl)thiomorpholin-5-one (pH 7.4, 37°C, MAO-A); Homo sapiens [Luehr 2010]
- 0.01 mM for rasagiline; Homo sapiens [Wang 2007]
- 0.0105 mM for isatin; Rattus norvegicus [Wang 2007]
- 0.0105 mM for isatin (pH 7.5, 25°C, MAO-A); Rattus norvegicus [Wang 2009b]
- 0.0106 mM for 2-phenylthiomorpholine oxalate (pH 7.5, 25°C, MAO-A); Rattus norvegicus [Luehr 2010]
- 0.011 mM for 7-(3-chlorobenzyloxy)-4-carboxaldehydecoumarin (25°C, pH 7.5); Homo sapiens [Binda 2007]
- 0.011 mM for N-methyl-2-(3-trifluoromethylphenyl)maleimide (pH 7.4, 37°C); Papio sp. [Manley-King 2009]
- 0.011 mM for tranylcypromine (mutant enzyme I199A, at 25°C in 50 mM phosphate buffer (pH 7.5)); Homo sapiens [Milczek 2011]
- 0.011-0.2 mM for moclobemide (pH and temperature not specified in the publication); Homo sapiens [Ramsay 2018]
- 0.011244 mM for (4Z)-1-benzyl-4-[(2E)-(cyclopentylmethylidene)hydrazinylidene]-3,4-dihydro-2lambda6,1-benzothiazine-2,2(1H)-dione (pH and temperature not specified in the publication); Homo sapiens [Ahmad 2018]
- 0.0113 mM for 1,3,7-trimethyl-8-[(E)-2-(3-thienyl)vinyl]-3,7-dihydro-1H-purine-2,6-dione; Papio hamadryas [van den Berg 2007]
- 0.0114 mM for (4Z)-1-benzyl-4-[(2E)-[1-(furan-2-yl)ethylidene]hydrazinylidene]-3,4-dihydro-2lambda6,1-benzothiazine-2,2(1H)-dione (pH and temperature not specified in the publication); Homo sapiens [Ahmad 2018]
- 0.011429 mM for (4Z)-1-benzyl-4-[(2E)-[(3-methylphenyl)methylidene]hydrazinylidene]-3,4-dihydro-2lambda6,1-benzothiazine-2,2(1H)-dione (pH and temperature not specified in the publication); Homo sapiens [Ahmad 2018]
- 0.011429 mM for (4Z)-1-benzyl-4-[(2E)-[1-(2,4-dichlorophenyl)ethylidene]hydrazinylidene]-3,4-dihydro-2lambda6,1-benzothiazine-2,2(1H)-dione (pH and temperature not specified in the publication); Homo sapiens [Ahmad 2018]
- 0.0115 mM for D-amphetamine (pH 7.2, 30°C, mutant enzyme C374A); Homo sapiens [Vintem 2005]
- 0.0115 mM for moclobemide (pH 7.4, 38°C); Bos taurus [La Regina 2007]
- 0.012 mM for isatin (inhibition of MAO-B mutant I199A); Homo sapiens [Van der Walt 2009]
- 0.012 mM for isatin (mutant enzyme I199A, at 25°C in 50 mM phosphate buffer (pH 7.5)); Homo sapiens [Milczek 2011]
- 0.0122 mM for (2S)-amphetamine (pH 7.5, 25°C, MAO-A); Rattus norvegicus [Luehr 2010]
- 0.0122 mM for 1-phenyl-2-aminopropane (MAO-A); Rattus norvegicus [Vilches-Herrera 2009]
- 0.0123 mM for 2-(4'-ethoxyphenyl)thiomorpholin-5-one (pH 7.5, 25°C, MAO-A); Rattus norvegicus [Luehr 2010]
- 0.0125 mM for (E)-5-(3-chlorostyryl)isatin (inhibition of MAO-B mutant I199A); Homo sapiens [Van der Walt 2009]
- 0.0125 mM for 1-N-methylthiocarbamoyl-3-(4-methoxyphenyl)-5-(2-pyrrolyl)-4,5-dihydro-(1H)-pyrazole (pH 7.6, 37°C, selective for MAO-B); Rattus norvegicus [Gökhan-Kelekci 2007]
- 0.012657 mM for (4Z)-1-benzyl-4-[(2E)-[1-(5-chloro-2-hydroxyphenyl)ethylidene]hydrazinylidene]-3,4-dihydro-2lambda6,1-benzothiazine-2,2(1H)-dione (pH and temperature not specified in the publication); Homo sapiens [Ahmad 2018]
- 0.013 mM for 1-N-methylthiocarbamoyl-3-(4-chlorophenyl)-5-(2-pyrrolyl)-4,5-dihydro-(1H)-pyrazole (pH 7.6, 37°C, selective for MAO-A, no preincubation); Rattus norvegicus [Gökhan-Kelekci 2007]
- 0.013 mM for Harmane (at 25°C in 50 mM potassium phosphate, pH 7.4); Danio rerio [Aldeco 2011]
- 0.0136 mM for (6-propoxy-2-naphthyl)-2-aminopropane (MAO-B); Rattus norvegicus [Vilches-Herrera 2009]
- 0.0136 mM for 2-(4'-methoxyphenyl)thiomorpholin-5-one (pH 7.5, 25°C, MAO-B); Rattus norvegicus [Luehr 2010]
- 0.0136 mM for trans-2-phenylcyclopropylamine (inhibition of MAO-B); Homo sapiens [Gooden 2008]
- 0.0141 mM for 2-(4'-butoxyphenyl)thiomorpholine oxalate (pH 7.5, 25°C, MAO-A); Rattus norvegicus [Luehr 2010]
- 0.0143 mM for 1-methyl-3-(3-bromophenyl)pyrrole (pH 7.4, 37°C); Papio sp. [Manley-King 2009]
- 0.0143 mM for 3-(3-bromophenyl)-1-methyl-1H-pyrrole (pH 7.4, 37°C); Papio hamadryas [Ogunrombi 2008]
- 0.0144 mM for D-amphetamine (pH 7.2, 30°C, wild-type enzyme); Homo sapiens [Vintem 2005]
- 0.0144 mM for D-amphetamine (pH 7.4, 37°C, MAO-A); Homo sapiens [Luehr 2010]
- 0.0145 mM for N-benzyl-(6-butoxy-2-naphthyl)-2-aminopropane (MAO-A); Rattus norvegicus [Vilches-Herrera 2009]
- 0.01495 mM for 2-[(E)-2-(4-fluorophenyl)vinyl]-1-methyl-1H-benzimidazole; Papio hamadryas [van den Berg 2007]
- 0.015 mM for D-amphetamine (pH and temperature not specified in the publication); Homo sapiens [Ramsay 2018]
- 0.015 mM for isatin; Homo sapiens [Wang 2007]
- 0.015 mM for isatin (monoamine oxidase A); Homo sapiens [Hubalek 2005]
- 0.015 mM for isatin (pH 7.5, detergent solubilized MAO-A); Homo sapiens [Cruz 2007]
- 0.015 mM for N-(1-hydroxy-2,2,6,6-tetramethylpiperidin-4-yl)-4-[[methyl(prop-2-yn-1-yl)amino]methyl]benzamide (inhibition of MAO-B); Homo sapiens [Upadhyay 2009]
- 0.015 mM for Phenylethylhydrazine (pH 7.5, MAO-B, determined from competitive inhibition data of substrate oxidation at 25°C); Homo sapiens [Binda 2008]
- 0.0154 mM for (E)-3-(4-chlorobenzylidene)-7-(6-(1,2,3,4-tetrahydroacridin-9-ylamino)hexyloxy)chroman-4-one (isoform MAO-B, at pH 8.0 and 37°C); Homo sapiens [Sun 2013]
- 0.0157 mM for 7-(3-chlorobenzyloxy)-4-(methylamino)methylcoumarin (25°C, pH 7.5); Homo sapiens [Binda 2007]
- 0.016 mM for isatin (isoform MAO A, at pH 7.4 and 37°C); Homo sapiens [Bonaiuto 2013]
- 0.016 mM for tranylcypromine (wild type isoform MAO B, at 25°C in 50 mM phosphate buffer (pH 7.5)); Homo sapiens [Milczek 2011]
- 0.0162 mM for 2-(4'-methoxyphenyl)thiomorpholine oxalate (pH 7.4, 37°C, MAO-A); Homo sapiens [Luehr 2010]
- 0.0163 mM for (6-ethoxy-2-naphthyl)-2-aminopropane (MAO-B); Rattus norvegicus [Vilches-Herrera 2009]
- 0.0169 mM for 2-(4'-ethoxyphenyl)thiomorpholin-5-one (pH 7.4, 37°C, MAO-B); Homo sapiens [Luehr 2010]
- 0.017 mM for metamphetamine (pH and temperature not specified in the publication); Homo sapiens [Ramsay 2018]
- 0.017 mM for tranylcypromine (mutant enzyme I199A/Y326A, at 25°C in 50 mM phosphate buffer (pH 7.5)); Homo sapiens [Milczek 2011]
- 0.0177 mM for amitriptyline (30°C, pH 7, oxidative half-reaction, substrate: 2-phenylethylamine); Homo sapiens [Ramsay 2011]
- 0.018 mM for farnesol (mutant enzyme I199A/Y326A, at 25°C in 50 mM phosphate buffer (pH 7.5)); Homo sapiens [Milczek 2011]
- 0.0183 mM for N-(2-methyl-1H-indol-5-yl)cyclohexanecarboxamide (pH 7.4, 37°C, MAO-A); Homo sapiens [Prins 2010]
- 0.0184 mM for 3-(4-chlorophenyl)-1-methyl-1H-pyrrole (pH 7.4, 37°C); Papio hamadryas [Ogunrombi 2008]
- 0.0187 mM for 1-methyl-2-[(E)-2-phenylvinyl]-1H-benzimidazole; Papio hamadryas [van den Berg 2007]
- 0.019 mM for 2-(4'-benzyloxyphenyl)thiomorpholine oxalate (pH 7.5, 25°C, MAO-A); Rattus norvegicus [Luehr 2010]
- 0.01973 mM for (E)-3-(3,4-dimethoxybenzylidene)-7-(6-(1,2,3,4-tetrahydroacridin-9-ylamino)hexyloxy)chroman-4-one (isoform MAO-B, at pH 8.0 and 37°C); Homo sapiens [Sun 2013]
- 0.02 mM for amphetamine; Homo sapiens [Weyler 1985]
- 0.02 mM for N-[[(5S)-3-(3-fluoro-4-morpholin-4-ylphenyl)-2-oxo-1,3-oxazolidin-5-yl]methyl]acetamide (pH 7.2, 30°C); Homo sapiens [Jones 2005]
- 0.0204 mM for cyanidin (pH not specified in the publication, temperature not specified in the publication, MAO-A); Homo sapiens [Dreiseitel 2009]
- 0.0209 mM for 1-methyl-3-(3-chlorophenyl)pyrrole (pH 7.4, 37°C); Papio sp. [Manley-King 2009]
- 0.0209 mM for 3-(3-chlorophenyl)-1-methyl-1H-pyrrole (pH 7.4, 37°C); Papio hamadryas [Ogunrombi 2008]
- 0.021822 mM for (4Z)-1-benzyl-4-[(2E)-[1-(pyridin-2-yl)ethylidene]hydrazinylidene]-3,4-dihydro-2lambda6,1-benzothiazine-2,2(1H)-dione (pH and temperature not specified in the publication); Homo sapiens [Ahmad 2018]
- 0.022 mM for (E)-5-(3-fluorostyryl)isatin (inhibition of MAO-A); Homo sapiens [Van der Walt 2009]
- 0.022 mM for Caffeine (MAO-B); Homo sapiens [Petzer 2009]
- 0.022 mM for N-(1-hydroxy-2,2,6,6-tetramethylpiperidin-4-yl)-2-(4-[[methyl(prop-2-yn-1-yl)amino]methyl]phenyl)acetamide (pH 7.5); Homo sapiens [Upadhyay 2008a]
- 0.0222 mM for N-benzyl-(6-butoxy-2-naphthyl)-2-aminopropane (MAO-B); Rattus norvegicus [Vilches-Herrera 2009]
- 0.0225 mM for 1-methyl-3-(4-methylphenyl)-1H-pyrrole (pH 7.4, 37°C); Papio hamadryas [Ogunrombi 2008]
- 0.023 mM for (5S)-5-(aminomethyl)-3-[4-(4-bromo-1H-imidazol-1-yl)-3-fluorophenyl]-1,3-oxazolidin-2-one (pH 7.2, 30°C); Homo sapiens [Jones 2005]
- 0.023 mM for Phenylethylhydrazine; Rattus norvegicus [Tipton 1971]
- 0.0235 mM for (2E,4E,12E)-13-(1,3-benzodioxol-5-yl)-N-(2-methylpropyl)trideca-2,4,12-trienamide (inhibition of MAO-A); Mus musculus [Lee 2008b]
- 0.0235 mM for methyl (2E,4E)-5-(1,3-benzodioxol-5-yl)penta-2,4-dienoate (inhibition of MAO-A); Homo sapiens [Upadhyay 2009]
- 0.024 mM for 1-N-ethylthiocarbamoyl-3-(4-methoxyphenyl)-5-(2-pyrrolyl)-4,5-dihydro-(1H)-pyrazole (pH 7.6, 37°C, MAO-B, selective for MAO-B); Rattus norvegicus [Gökhan-Kelekci 2007]
- 0.0247 mM for N-benzyl-(6-methoxy-2-naphthyl)-2-aminopropane (MAO-B); Rattus norvegicus [Vilches-Herrera 2009]
- 0.025 mM for N-(3-phenylpropyl)-1H-pyrrole-2-carboxamide (pH 7.4, 38°C); Bos taurus [La Regina 2007]
- 0.025244 mM for (4Z)-1-benzyl-4-[(2E)-[1-(furan-2-yl)ethylidene]hydrazinylidene]-3,4-dihydro-2lambda6,1-benzothiazine-2,2(1H)-dione (pH and temperature not specified in the publication); Homo sapiens [Ahmad 2018]
- 0.0256 mM for rasagiline; Rattus norvegicus [Wang 2007]
- 0.026 mM for benzylhydrazine (pH 7.5, MAO-B, determined from competitive inhibition data of substrate oxidation at 25°C); Homo sapiens [Binda 2008]
- 0.026 mM for eugenol (monoamine oxidase A); Homo sapiens [Tao 2005]
- 0.026622 mM for (4Z)-1-benzyl-4-[(2E)-(1-phenylethylidene)hydrazinylidene]-3,4-dihydro-2lambda6,1-benzothiazine-2,2(1H)-dione (pH and temperature not specified in the publication); Homo sapiens [Ahmad 2018]
- 0.0269 mM for 1-N-ethylthiocarbamoyl-3-(4-chlorophenyl)-5-(2-pyrrolyl)-4,5-dihydro-(1H)-pyrazole (pH 7.6, 37°C, selective for MAO-A, no preincubation); Rattus norvegicus [Gökhan-Kelekci 2007]
- 0.027267 mM for clorogyline (pH and temperature not specified in the publication); Homo sapiens [Ahmad 2018]
- 0.0275 mM for 2-(4'-benzyloxyphenyl)thiomorpholin-5-one (pH 7.5, 25°C, MAO-A); Rattus norvegicus [Luehr 2010]
- 0.030444 mM for (4Z)-1-benzyl-4-[(2E)-[(3-methylphenyl)methylidene]hydrazinylidene]-3,4-dihydro-2lambda6,1-benzothiazine-2,2(1H)-dione (pH and temperature not specified in the publication); Homo sapiens [Ahmad 2018]
- 0.031 mM for 3-(4-fluorophenyl)-1-methyl-1H-pyrrole (pH 7.4, 37°C); Papio hamadryas [Ogunrombi 2008]
- 0.0317 mM for cyanidin (pH not specified in the publication, temperature not specified in the publication, MAO-B); Homo sapiens [Dreiseitel 2009]
- 0.0329 mM for 2-(4-bromophenyl)cyclopropanamine (inhibition of MAO-B); Homo sapiens [Gooden 2008]
- 0.0333 mM for 1-N-allylthiocarbamoyl-3-(4-chlorophenyl)-5-(2-pyrrolyl)-4,5-dihydro-(1H)-pyrazole (pH 7.6, 37°C, selective for MAO-A, no preincubation); Rattus norvegicus [Gökhan-Kelekci 2007]
- 0.0337 mM for 1-N-allylthiocarbamoyl-3-(4-methoxyphenyl)-5-(2-pyrrolyl)-4,5-dihydro-(1H)-pyrazole (pH 7.6, 37°C, MAO-B, selective for MAO-B); Rattus norvegicus [Gökhan-Kelekci 2007]
- 0.033956 mM for (4Z)-1-benzyl-4-[(2E)-[1-(4-chlorophenyl)ethylidene]hydrazinylidene]-3,4-dihydro-2lambda6,1-benzothiazine-2,2(1H)-dione (pH and temperature not specified in the publication); Homo sapiens [Ahmad 2018]

References:
[Tipton 1971] Tipton, K.F.; Spires, I.P.C. The kinetics of phenethylhydrazine oxidation by monoamine oxidase (1971), Biochem. J., 125, 521-524.
[Weyler 1985] Weyler, W.; Salach, J.I. Purification and properties of mitochondrial monoamine oxidase type A from human placenta (1985), J. Biol. Chem., 260, 13199-13207.
[Herraiz 2005] Herraiz, T.; Chaparro, C. Human monoamine oxidase is inhibited by tobacco smoke: beta-carboline alkaloids act as potent and reversible inhibitors (2005), Biochem. Biophys. Res. Commun., 326, 378-386.
[Nakagawasai 2004] Nakagawasai, O.; Arai, Y.; Satoh, S.e.; Satoh, N.; Neda, M.; Hozumi, M.; Oka, R.; Hiraga, H.; Tadano, T. Monoamine oxidase and head-twitch response in mice. Mechanisms of alpha-methylated substrate derivatives (2004), Neurotoxicology, 25, 223-232.
[Binda 2003] Binda, C.; Li, M.; Hubalek, F.; Restelli, N.; Edmondson, D.E.; Mattevi, A. Insights into the mode of inhibition of human mitochondrial monoamine oxidase B from high-resolution crystal structures (2003), Proc. Natl. Acad. Sci. USA, 100, 9750-9755.
[Jones 2005] Jones, T.Z.; Fleming, P.; Eyermann, C.J.; Gravestock, M.B.; Ramsay, R.R. Orientation of oxazolidinones in the active site of monoamine oxidase (2005), Biochem. Pharmacol., 70, 407-416.
[Vintem 2005] Vintem, A.P.; Price, N.T.; Silverman, R.B.; Ramsay, R.R. Mutation of surface cysteine 374 to alanine in monoamine oxidase A alters substrate turnover and inactivation by cyclopropylamines (2005), Bioorg. Med. Chem., 13, 3487-3495.
[Tao 2005] Tao, G.; Irie, Y.; Li, D.J.; Keung, W.M. Eugenol and its structural analogs inhibit monoamine oxidase A and exhibit antidepressant-like activity (2005), Bioorg. Med. Chem., 13, 4777-4788.
[Vlok 2006] Vlok, N.; Malan, S.F.; Castagnoli, N.; Bergh, J.J.; Petzer, J.P. Inhibition of monoamine oxidase B by analogues of the adenosine A2A receptor antagonist (E)-8-(3-chlorostyryl)caffeine (CSC) (2006), Bioorg. Med. Chem., 14, 3512-3521.
[Hubalek 2005] Hubalek, F.; Binda, C.; Khalil, A.; Li, M.; Mattevi, A.; Castagnoli, N.; Edmondson, D.E. Demonstration of isoleucine 199 as a structural determinant for the selective inhibition of human monoamine oxidase B by specific reversible inhibitors (2005), J. Biol. Chem., 280, 15761-15766.
[Upadhyay 2008a] Upadhyay, A.K.; Wang, J.; Edmondson, D.E. Comparison of the structural properties of the active site cavities of human and rat monoamine oxidase A and B in their soluble and membrane-bound forms (2008), Biochemistry, 47, 526-536.
[van den Berg 2007] van den Berg, D.; Zoellner, K.R.; Ogunrombi, M.O.; Malan, S.F.; TerreBlanche, G.; Castagnoli, N.; Bergh, J.J.; Petzer, J.P. Inhibition of monoamine oxidase B by selected benzimidazole and caffeine analogues (2007), Bioorg. Med. Chem., 15, 3692-3702.
[Gökhan-Kelekci 2007] Gökhan-Kelekci, N.; Yabanoglu, S.; Küepeli, E.; Salgin, U.; Özgen, O.; Ucar, G.; Ye?ilada, E.; Kendi, E.; Yesilada, A.; Bilgin, A.A. A new therapeutic approach in Alzheimer disease: some novel pyrazole derivatives as dual MAO-B inhibitors and antiinflammatory analgesics (2007), Bioorg. Med. Chem., 15, 5775-5786.
[Ogunrombi 2008] Ogunrombi, M.O.; Malan, S.F.; Terreblanche, G.; Castagnoli, N.; Bergh, J.J.; Petzer, J.P. Structure-activity relationships in the inhibition of monoamine oxidase B by 1-methyl-3-phenylpyrroles (2008), Bioorg. Med. Chem., 16, 2463-2472.
[Binda 2007] Binda, C.; Wang, J.; Pisani, L.; Caccia, C.; Carotti, A.; Salvati, P.; Edmondson, D.E.; Mattevi, A. Structures of human monoamine oxidase B complexes with selective noncovalent inhibitors: safinamide and coumarin analogs (2007), J. Med. Chem., 50, 5848-5852.
[La Regina 2007] La Regina, G.; Silvestri, R.; Artico, M.; Lavecchia, A.; Novellino, E.; Befani, O.; Turini, P.; Agostinelli, E. New pyrrole inhibitors of monoamine oxidase: synthesis, biological evaluation, and structural determinants of MAO-A and MAO-B selectivity (2007), J. Med. Chem., 50, 922-931.
[Cruz 2007] Cruz, F.; Edmondson, D.E. Kinetic properties of recombinant MAO-A on incorporation into phospholipid nanodisks (2007), J. Neural Transm., 114, 699-702.
[Wang 2007] Wang, J.; Edmondson, D.E. Do monomeric vs dimeric forms of MAO-A make a difference? A direct comparison of the catalytic properties of rat and human MAO-As (2007), J. Neural Transm., 114, 721-724.
[Ramadan 2007] Ramadan, Z.B.; Wrang, M.L.; Tipton, K.F. Species differences in the selective inhibition of monoamine oxidase (1-methyl-2-phenylethyl)hydrazine and its potentiation by cyanide (2007), Neurochem. Res., 32, 1783-1790.
[Lee 2008b] Lee, S.A.; Hwang, J.S.; Han, X.H.; Lee, C.; Lee, M.H.; Choe, S.G.; Hong, S.S.; Lee, D.; Lee, M.K.; Hwang, B.Y. Methylpiperate derivatives from Piper longum and their inhibition of monoamine oxidase (2008), Arch. Pharm. Res., 31, 679-683.
[Binda 2008] Binda, C.; Wang, J.; Li, M.; Hubalek, F.; Mattevi, A.; Edmondson, D.E. Structural and mechanistic studies of arylalkylhydrazine inhibition of human monoamine oxidases A and B (2008), Biochemistry, 47, 5616-5625.
[Upadhyay 2009] Upadhyay, A.K.; Edmondson, D.E. Development of spin-labeled pargyline analogues as specific inhibitors of human monoamine oxidases A and B (2009), Biochemistry, 48, 3928-3935.
[Gooden 2008] Gooden, D.M.; Schmidt, D.M.; Pollock, J.A.; Kabadi, A.M.; McCafferty, D.G. Facile synthesis of substituted trans-2-arylcyclopropylamine inhibitors of the human histone demethylase LSD1 and monoamine oxidases A and B (2008), Bioorg. Med. Chem. Lett., 18, 3047-3051.
[Van der Walt 2009] Van der Walt, E.M.; Milczek, E.M.; Malan, S.F.; Edmondson, D.E.; Castagnoli, N.; Bergh, J.J.; Petzer, J.P. Inhibition of monoamine oxidase by (E)-styrylisatin analogues (2009), Bioorg. Med. Chem. Lett., 19, 2509-2513.
[Vilches-Herrera 2009] Vilches-Herrera, M.; Miranda-Sepulveda, J.; Rebolledo-Fuentes, M.; Fierro, A.; Luehr, S.; Iturriaga-Vasquez, P.; Cassels, B.K.; Reyes-Parada, M. Naphthylisopropylamine and N-benzylamphetamine derivatives as monoamine oxidase inhibitors (2009), Bioorg. Med. Chem., 17, 2452-2460.
[Petzer 2009] Petzer, J.P.; Castagnoli, N.; Schwarzschild, M.A.; Chen, J.F.; Van der Schyf, C.J. Dual-target-directed drugs that block monoamine oxidase B and adenosine A(2A) receptors for Parkinsons disease (2009), Neurotherapeutics, 6, 141-151.
[Wang 2009b] Wang, J.; Edmondson, D.E. High-level expression and purification of rat monoamine oxidase A (MAO A) in Pichia pastoris: comparison with human MAO A (2009), Protein Expr. Purif., 70, 211-217.
[Manley-King 2009] Manley-King, C.I.; TerreBlanche, G.; Castagnoli, N.; Bergh, J.J.; Petzer, J.P. Inhibition of monoamine oxidase B by N-methyl-2-phenylmaleimides (2009), Bioorg. Med. Chem., 17, 3104-3110.
[Strydom 2010] Strydom, B.; Malan, S.F.; Castagnoli, N.; Bergh, J.J.; Petzer, J.P. Inhibition of monoamine oxidase by 8-benzyloxycaffeine analogues (2010), Bioorg. Med. Chem., 18, 1018-1028.
[Luehr 2010] Luehr, S.; Vilches-Herrera, M.; Fierro, A.; Ramsay, R.R.; Edmondson, D.E.; Reyes-Parada, M.; Cassels, B.K.; Iturriaga-Vasquez, P. 2-Arylthiomorpholine derivatives as potent and selective monoamine oxidase B inhibitors (2010), Bioorg. Med. Chem., 18, 1388-1395.
[Prins 2010] Prins, L.H.; Petzer, J.P.; Malan, S.F. Inhibition of monoamine oxidase by indole and benzofuran derivatives (2010), Eur. J. Med. Chem., 45, 4458-4466.
[BRENDA reference 712076] BRENDA reference 712076 
[Dreiseitel 2009] Dreiseitel, A.; Korte, G.; Schreier, P.; Oehme, A.; Locher, S.; Domani, M.; Hajak, G.; Sand, P.G. Berry anthocyanins and their aglycons inhibit monoamine oxidases A and B (2009), Pharmacol. Res., 59, 306-311.
[Ramsay 2011] Ramsay, R.R.; Olivieri, A.; Holt, A. An improved approach to steady-state analysis of monoamine oxidases (2011), J. Neural Transm., 118, 1003-1019.
[McDonald 2010] McDonald, G.R.; Olivieri, A.; Ramsay, R.R.;, Holt, A. On the formation and nature of the imidazoline I2 binding site on human monoamine oxidase-B (2010), Pharmacol. Res., 62, 475-488.
[Zhang 2012] Zhang, Y.; Livingstone, J.; Hirasawa, E. Purification and characterisation of monoamine oxidase from Avena sativa (2012), Acta Physiol. Plant., 34, 1411-1419.
[Wang 2011] Wang, J.; Edmondson, D.E. 2H kinetic isotope effects and pH dependence of catalysis as mechanistic probes of rat monoamine oxidase A: comparisons with the human enzyme (2011), Biochemistry, 50, 7710-7717.
[Aldeco 2011] Aldeco, M.; Arslan, B.K.; Edmondson, D.E. Catalytic and inhibitor binding properties of zebrafish monoamine oxidase (zMAO): comparisons with human MAO A and MAO B (2011), Comp. Biochem. Physiol. B, 159, 78-83.
[Milczek 2011] Milczek, E.M.; Binda, C.; Rovida, S.; Mattevi, A.; Edmondson, D.E. The gating residues Ile199 and Tyr326 in human monoamine oxidase B function in substrate and inhibitor recognition (2011), FEBS J., 278, 4860-4869.
[Mathew 2015] Mathew, B.; Mathew, G.E.; Ucar, G.; Baysal, I.; Suresh, J.; Vilapurathu, J.K.; Prakasan, A.; Suresh, J.K.; Thomas, A. Development of fluorinated methoxylated chalcones as selective monoamine oxidase-B inhibitors Synthesis, biochemistry and molecular docking studies (2015), Bioorg. Chem., 62, 22-29 .
[Sun 2013] Sun, Y.; Chen, J.; Chen, X.; Huang, L.; Li, X. Inhibition of cholinesterase and monoamine oxidase-B activity by tacrine-homoisoflavonoid hybrids (2013), Bioorg. Med. Chem., 21, 7406-7417 .
[Bonaiuto 2013] Bonaiuto, E.; Milelli, A.; Cozza, G.; Tumiatti, V.; Marchetti, C.; Agostinelli, E.; Fimognari, C.; Hrelia, P.; Minarini, A.; Di Paolo, M.L. Novel polyamine analogues from substrates towards potential inhibitors of monoamine oxidases (2013), Eur. J. Med. Chem., 70, 88-101 .
[Ahmad 2018] Ahmad, S.; Zaib, S.; Jalil, S.; Shafiq, M.; Ahmad, M.; Sultan, S.; Iqbal, M.; Aslam, S.; Iqbal, J. Synthesis, characterization, monoamine oxidase inhibition, molecular docking and dynamic simulations of novel 2,1-benzothiazine-2,2-dioxide derivatives (2018), Bioorg. Chem., 80, 498-510 .
[Ramsay 2018] Ramsay, R.; Albreht, A. Kinetics, mechanism, and inhibition of monoamine oxidase (2018), J. Neural Transm., 125, 1659-1683 .